A human disease entry

## Genes
(BMFS1) SRP72 (signal recognition particle 72)
(BMFS2) ERCC6L2 (ERCC excision repair 6 like 2)
(BMFS3) DNAJC21 (DnaJ heat shock protein family (Hsp40) member C21)
(BMFS4) MYSM1 (Myb like, SWIRM and MPN domains 1)
(BMFS5) TP53 (tumor protein p53)
(BMFS6) MDM4 (MDM4 regulator of p53)
(BMFS7) ADH5 (alcohol dehydrogenase 5 (class III), chi polypeptide)
(BMFS8) SLC30A7 (solute carrier family 30 member 7)
(BMFDMS) DUT (deoxyuridine triphosphatase)

## Pathways
p53 signaling pathway (hsa04115)

The disease described above: Bone marrow failure syndrome
KEGG disease H02529
Category: Hematologic disease

Bone marrow failure syndromes are a heterogeneous group of life-threatening disorders characterized by the inability of the bone marrow to make an adequate number of mature blood cells.

## Subgroups
AMED syndrome (BMFS7)
Ziegler-Huang syndrome (BMFS8)
Bone marrow failure and diabetes mellitus syndrome (BMFDMS)

## Classification
Human diseases in ICD-11 classification > 03 Diseases of the blood or blood-forming organs > Anaemias or other erythrocyte disorders > 3A70  Aplastic anaemia

## Cross-references
ICD-11: 3A70.0
MeSH: D000080984
OMIM: 614675 615715 617052 618116 618165 618849 619151 620501 620044

## References
Kirwan M et al. Exome sequencing identifies autosomal-dominant SRP72 mutations associated with familial aplasia and myelodysplasia. Am J Hum Genet 90:888-92 (2012) PMID:22541560 [BMFS1]
Tummala H et al. ERCC6L2 mutations link a distinct bone-marrow-failure syndrome to DNA repair and mitochondrial function. Am J Hum Genet 94:246-56 (2014) PMID:24507776 [BMFS2]
Dhanraj S et al. Biallelic mutations in DNAJC21 cause Shwachman-Diamond syndrome. Blood 129:1557-1562 (2017) PMID:28062395 [BMFS3]
Alsultan A et al. MYSM1 is mutated in a family with transient transfusion-dependent anemia, mild thrombocytopenia, and low NK- and B-cell counts. Blood 122:3844-5 (2013) PMID:24288411 [BMFS4]
Simeonova I et al. Mutant mice lacking the p53 C-terminal domain model telomere syndromes. Cell Rep 3:2046-58 (2013) PMID:23770245 [BMFS5]
Toufektchan E et al. Germline mutation of MDM4, a major p53 regulator, in a familial syndrome of defective telomere maintenance. Sci Adv 6:eaay3511 (2020) PMID:32300648 [BMFS6]
Oka Y et al. Digenic mutations in ALDH2 and ADH5 impair formaldehyde clearance and cause a multisystem disorder, AMeD syndrome. Sci Adv 6:eabd7197 (2020) PMID:33355142 [BMFS7/AMED]
Huang L et al. Identification of novel compound heterozygous variants in the SLC30A7 (ZNT7) gene in two French brothers with stunted growth, testicular hypoplasia and bone marrow  failure. Hum Mol Genet 32:2016-2031 (2023) PMID:36821639 [BMFS8/ZHS]
Dos Santos RS et al. dUTPase (DUT) Is Mutated in a Novel Monogenic Syndrome With Diabetes and Bone Marrow Failure. Diabetes 66:1086-1096 (2017) PMID:28073829 [BMFDMS]
